1-pentyfluoro-1H-indole-3-carboxylic acid 8-quinolinyl ester
Rodentia, Comparative Toxicogenomics Database, MeSH C000620621

1-pentyfluoro-1H-indole-3-carboxylic acid 8-quinolinyl ester results in increased expression of protein:
- DLG4, TP73, TUBB3 (PMID 32872617)

Effects on cell and tissue processes:
- 1-pentyfluoro-1H-indole-3-carboxylic acid 8-quinolinyl ester results in increased neuron differentiation, in Neuroglia, Cell Line, Tumor (PMID 32872617)
- Rimonabant inhibits the reaction [1-pentyfluoro-1H-indole-3-carboxylic acid 8-quinolinyl ester results in increased neuron differentiation], in Neuroglia, Cell Line, Tumor (PMID 32872617)
- 1-pentyfluoro-1H-indole-3-carboxylic acid 8-quinolinyl ester results in increased neuron projection arborization, in Neuroglia, Cell Line, Tumor (PMID 32872617)
- 1-pentyfluoro-1H-indole-3-carboxylic acid 8-quinolinyl ester results in increased neuron projection extension, in Neuroglia, Cell Line, Tumor (PMID 32872617)
- 1-pentyfluoro-1H-indole-3-carboxylic acid 8-quinolinyl ester affects regulation of mitochondrial membrane potential, in Neuroglia, Cell Line, Tumor, Mitochondrial Membranes (PMID 32872617)
